PEX10-PEX12 complex
Homo sapiens, CORUM

Peroxisomal matrix protein import requires PEX12, an integral peroxisomal membrane protein with a zinc ring domain at its carboxy terminus. It was observed that the zinc-binding domain of PEX12 binds both PEX5, the PTS1 receptor, and PEX10, another integral peroxisomal membrane protein required for peroxisomal matrix protein import.

Functions: protein import into peroxisome matrix; RING-like zinc finger domain binding
Disease: Mutations in human PEX12 result in Zellweger syndrome, a lethal neurological disorder, and implicate the zinc ring domain in PEX12 function. A missense mutation in the PEX12 zinc-binding domain, S320F, reduces the binding of PEX12 to PEX5 and PEX10. Overexpression of either PEX5 or PEX10 can suppress this PEX12 mutation.
Cell line: skin fibroblast cell lines
Purification: two hybrid; coimmunoprecipitation
Reference: PMID 10562279

Subunits (2):
- PEX12 (peroxisomal biogenesis factor 12): Peroxisome assembly protein 12
- PEX10 (peroxisomal biogenesis factor 10): Peroxisome biogenesis factor 10
